MNXR183731: reaction in the MetaNetX namespace

Reaction: alpha-Kdo-(2->4)-alpha-Kdo-(2->6)-lipid IVA (E. coli) + ADP-L-glycero-beta-D-manno-heptose = ADP
Not balanced or not checked.
Compounds:
- alpha-Kdo-(2->4)-alpha-Kdo-(2->6)-lipid IVA (E. coli) (MNXM1104740; chebi:60365), C84H148N2O37P2, charge -6, SMILES CCCCCCCCCCC[C@@H](O)CC(=O)N[C@H]1[C@H](OC[C@H]2O[C@H](OP(=O)([O-])[O-])[C@H](NC(=O)C[C@H](O)CCCCCCCCCCC)[C@@H](OC(=O)C[C@H](O)CCCCCCCCCCC)[C@@H]2O)O[C@H](CO[C@]2(C(=O)[O-])C[C@@H](O[C@]3(C(=O)[O-])C[C@@H](O)[C@@H](O)[C@@H]([C@H](O)CO)O3)[C@@H](O)[C@@H]([C@H](O)CO)O2)[C@@H](OP(=O)([O-])[O-])[C@@H]1OC(=O)C[C@H](O)CCCCCCCCCCC
- ADP-L-glycero-beta-D-manno-heptose (MNXM1108522; chebi:61506), C17H25N5O16P2, charge -2, SMILES NC1=C2N=CN([C@@H]3O[C@H](COP(=O)([O-])OP(=O)([O-])O[C@@H]4O[C@H]([C@@H](O)CO)[C@@H](O)[C@H](O)[C@@H]4O)[C@@H](O)[C@H]3O)C2=NC=N1
- ADP (MNXM40333; chebi:456216), C10H12N5O10P2, charge -3, SMILES NC1=NC=NC2=C1N=CN2[C@@H]1O[C@H](COP(=O)([O-])OP(=O)([O-])[O-])[C@@H](O)[C@H]1O

The same reaction in each source database:
- ModelSEED rxn40896: kdo2-lipid iva + ADP-L-glycero-D-manno-heptose = ADP + H+
